UraR regulon
Ralstonia eutropha H16, RegPrecise 3

Biological process: Pyrimidine utilization
Effector: Uracil
Regulator family: GntR/Others
Regulator locus tag: H16_A1008
Regulog: UraR - Ralstonia
Regulator type: Transcription factor
Size: 10 genes in 5 operons
Method: comparative genomics reconstruction; positions are relative to the first gene's start codon

Regulated operons:
Operon pucM
  Sites: ATTGTTGACAAT at -234 (score 5.2); ATTGTCAACAAA at -202 (score 5.2)
  pucM (H16_A1009): 5-hydroxyisourate hydrolase (HIUHase)
Operon atzB
  Site: TTTGTGGACAGG at -106 (score 3.4)
  atzB (H16_A1363): Guanine deaminase (EC 3.5.4.3); Hydroxydechloroatrazine ethylaminohydrolase (EC 3.5.99.3)
Operon COG1953-hyuE-COG0726
  Sites: AATGTTGACAAT at -125 (score 4.5); TTTGTAGACAAT at -70 (score 4.7)
  COG1953 (H16_B2481): Putative cytosine/uracil/thiamine/allantoin permeases
  hyuE (H16_B2482): Hydantoin racemase (EC 5.1.99.-)
  COG0726 (H16_B2483): putative polysaccharide deacetylase family protein
Operon uraR-pbuT-COG0726-uraO
  Sites: TTTGTTGACAAT at -107 (score 5.2); ATTGTCAACAAT at -75 (score 5.2)
  uraR (H16_A1008): Predicted transcriptional regulator for pyrimidine utilization, GntR family
  pbuT (H16_A1007): Xanthine/uracil permease
  COG0726 (H16_A1006): putative polysaccharide deacetylase family protein
  uraO (H16_A1005): Urate oxidase (EC 1.7.3.3)
Operon allC
  Site: ATTGCGGACAAT at -27 (score 4)
  allC (H16_B2460): Allantoicase (EC 3.5.3.4)
